Reaction: magnesium-protoporphyrin-IX 13-monomethyl ester,S-adenosyl-L-methionine:H2O oxidoreductase (hydroxylating)
KEGG reaction R06268

[Equation]
Magnesium protoporphyrin monomethyl ester + S-Adenosyl-L-methionine + H2O <=> 13(1)-Hydroxy-magnesium-protoporphyrin IX 13-monomethyl ester + 5'-Deoxyadenosine + L-Methionine

[Compounds]
- H2O (C00001, H2O)
- S-Adenosyl-L-methionine (C00019, C15H22N6O5S)
- L-Methionine (C00073, C5H11NO2S)
- Magnesium protoporphyrin monomethyl ester (C04536, C35H34MgN4O4)
- 5'-Deoxyadenosine (C05198, C10H13N5O3)
- 13(1)-Hydroxy-magnesium-protoporphyrin IX 13-monomethyl ester (C11829, C35H34MgN4O5)

[Substrate-product pairs]
- Magnesium protoporphyrin monomethyl ester / 13(1)-Hydroxy-magnesium-protoporphyrin IX 13-monomethyl ester (RC00741)

[Pathways]
- Porphyrin metabolism (map00860)
- Metabolic pathways (map01100)
- Biosynthesis of secondary metabolites (map01110)

[Enzymes]
- anaerobic magnesium-protoporphyrin IX monomethyl ester cyclase (EC 1.21.98.3)

[Orthologs]
- anaerobic magnesium-protoporphyrin IX monomethyl ester cyclase (bchE, K04034)

[Comment]
- subsequently R06269+R06270

[Cross-references]
- RHEA: 49103
